Organism: Mus musculus
Source: PhosphoSitePlus regulatory sites

Modified sites with a known effect (4):
- S273 phosphorylation: RSAFRRTsLAGAGRR | function: activity, induced; molecular association, regulation; intracellular localization; protein conformation | process: apoptosis, altered; cytoskeletal reorganization | protein binding: MYBPC1 (disrupted) | note: phosphorylation weakens this stabilization and binding of the heads to the backbone, increasing the probability of their interacting with the thin filament | PMID 17075052; 21978630; 22752314; 24951619; 25740838; 26908877; 28167762
- S282 phosphorylation: AGAGRRTsDSHEDAG | function: activity, induced; molecular association, regulation; intracellular localization; protein conformation; phosphorylation | process: apoptosis, altered; cytoskeletal reorganization | protein binding: MYH1 (disrupted); MYBPC1 (disrupted) | note: primes phosphorylation at other sites | PMID 17075052; 21597010; 21978630; 22752314; 24001940; 24951619; 25740838; 26908877; 28167762; 31142654; 31796859
- S302 phosphorylation: SLLKKRDsFRRDSKL | function: activity, induced; molecular association, regulation; intracellular localization; protein conformation | process: apoptosis, altered; cytoskeletal reorganization | protein binding: MYBPC1 (disrupted) | note: phosphorylation weakens this stabilization and binding of the heads to the backbone, increasing the probability of their interacting with the thin filament | PMID 17075052; 21978630; 22752314; 24951619; 25740838; 26908877; 28167762; 28345052
- S307 phosphorylation: RDSFRRDsKLEAPAE | process: cytoskeletal reorganization | PMID 21978630

Protein: Mybpc3 (myosin binding protein C, cardiac)
Protein type: Myosin-binding
UniProt: O70468
